MIBiG BGC0001765: salecan

Organism: Agrobacterium tumefaciens (NCBI taxon 358)
Biosynthetic class: saccharide
Locus: CP014259.1, positions 1227027-1251375
Annotation: completeness unknown, quality questionable.

Compounds
salecan

Genes, in cluster order
AWN88_05525 (AMD57687.1; 299 aa, + strand): GlcNAc transferase. predicted role: other
AWN88_05530 (AMD57688.1; 88 aa, - strand): hypothetical protein
AWN88_05535 (AMD57689.1; 92 aa, + strand): exopolysaccharide production repressor exox
AWN88_05540 (AMD57690.1; 329 aa, + strand): glycosyl transferase family A. predicted role: biosynthetic, additional; domains Glycos_transf_2
AWN88_05545 (AMD57691.1; 321 aa, - strand): succinoglycan biosynthesis protein exov
AWN88_05550 (AMD57692.1; 321 aa, - strand): succinoglycan biosynthesis protein exow. predicted role: biosynthetic, additional; domains Glycos_transf_2
AWN88_05555 (AMD57693.1; 492 aa, + strand): succinoglycan biosynthesis protein exop. predicted role: biosynthetic, additional; domains Polysacc_synt
AWN88_05560 (AMD58801.1; 382 aa, + strand): succinoglycan biosynthesis protein exoh
AWN88_05565 (AMD57694.1; 263 aa, + strand): 1,3-1,4-beta-glycanase
AWN88_05570 (AMD57695.1; 393 aa, + strand): glycosyl transferase family 1
AWN88_05575 (AMD57696.1; 332 aa, + strand): succinoglycan biosynthesis protein exoa. predicted role: biosynthetic, additional; domains Glycos_transf_2
AWN88_05580 (AMD57697.1; 314 aa, + strand): glycosyl transferase family A. predicted role: biosynthetic, additional; domains Glycos_transf_2
AWN88_05585 (AMD57698.1; 331 aa, + strand): glycosyl transferase. predicted role: biosynthetic, additional; domains Glycos_transf_2
AWN88_05590 (AMD57699.1; 301 aa, + strand): UTP--glucose-1-phosphate uridylyltransferase. predicted role: biosynthetic, additional
AWN88_05595 (AMD57700.1; 782 aa, + strand): chain-length determining protein. predicted role: biosynthetic, additional
AWN88_05600 (AMD57701.1; 314 aa, + strand): glyoxylate/hydroxypyruvate reductase A. predicted role: biosynthetic, additional; domains 2-Hacid_dh_C
AWN88_05605 (AMD57702.1; 987 aa, - strand): hybrid sensor histidine kinase/response regulator. predicted role: regulatory
AWN88_05610 (AMD58802.1; 332 aa, + strand): ABC transporter substrate-binding protein
AWN88_05615 (AMD57703.1; 295 aa, + strand): ABC transporter permease. predicted role: transport
AWN88_05620 (AMD57704.1; 353 aa, + strand): proline/glycine betaine ABC transporter ATP-binding protein. predicted role: transport

References: PMID 27678113